MNXR158697: Enoyl Coenzyme A Hydratase

Reaction: 10 NADH (MNXM10) + 11 acetyl-CoA (MNXM1104266) + 7 FADH2 (MNXM1105762) + 24 H(+) (MNXM1) = Cis,cis,cis-10,13,16-docosatrienoyl-CoA (MNXM1102010) + 7 FAD (MNXM1364149) + 10 CoA (MNXM727276) + 10 NAD(+) (MNXM8) + 10 H2O (WATER)
Mass and charge balanced.
Compounds:
- NADH (MNXM10; chebi:57945), C21H27N7O14P2, charge -2, SMILES NC(=O)C1=CN([C@@H]2O[C@H](COP(=O)([O-])OP(=O)([O-])OC[C@H]3O[C@@H](N4C=NC5=C4N=CN=C5N)[C@H](O)[C@@H]3O)[C@@H](O)[C@H]2O)C=CC1
- acetyl-CoA (MNXM1104266; chebi:57288), C23H34N7O17P3S, charge -4, SMILES CC(=O)SCCNC(=O)CCNC(=O)[C@H](O)C(C)(C)COP(=O)([O-])OP(=O)([O-])OC[C@H]1O[C@@H](N2C=NC3=C2N=CN=C3N)[C@H](O)[C@@H]1OP(=O)([O-])[O-]
- FADH2 (MNXM1105762; chebi:58307), C27H33N9O15P2, charge -2, SMILES CC1=CC2=C(C=C1C)N(C[C@H](O)[C@H](O)[C@H](O)COP(=O)([O-])OP(=O)([O-])OC[C@H]1O[C@@H](N3C=NC4=C3N=CN=C4N)[C@H](O)[C@@H]1O)C1=C(N2)C(=O)NC(=O)N1
- H(+) (MNXM1; mnx:PROTON), H, charge 1, SMILES [H+]
- Cis,cis,cis-10,13,16-docosatrienoyl-CoA (MNXM1102010; biggM:CE4847), C43H68N7O17P3S, charge -4, SMILES CCCCC/C=C\C/C=C\C/C=C\CCCCCCCCC(=O)SCCNC(=O)CCNC(=O)[C@H](O)C(C)(C)COP(=O)([O-])OP(=O)([O-])OC[C@@H]1O[C@H](N2C=NC3=C(N)N=CN=C32)[C@H](O)[C@@H]1OP(=O)([O-])[O-]
- FAD (MNXM1364149; chebi:57692), C27H33N9O15P2, charge 0, SMILES CC1=CC2=C(C=C1C)N(C[C@H](O)[C@H](O)[C@H](O)COP(=O)(O)OP(=O)(O)OC[C@H]1O[C@@H](N3C=NC4=C3N=CN=C4N)[C@H](O)[C@@H]1O)C1=NC(=O)NC(=O)C1=N2
- CoA (MNXM727276; chebi:57287), C21H32N7O16P3S, charge -4, SMILES CC(C)(COP(=O)([O-])OP(=O)([O-])OC[C@H]1O[C@@H](N2C=NC3=C2N=CN=C3N)[C@H](O)[C@@H]1OP(=O)([O-])[O-])[C@@H](O)C(=O)NCCC(=O)NCCS
- NAD(+) (MNXM8; chebi:57540), C21H26N7O14P2, charge -1, SMILES NC(=O)C1=CC=C[N+]([C@@H]2O[C@H](COP(=O)([O-])OP(=O)([O-])OC[C@H]3O[C@@H](N4C=NC5=C4N=CN=C5N)[C@H](O)[C@@H]3O)[C@@H](O)[C@H]2O)=C1
- H2O (WATER; mnx:WATER), H2O, charge 0, SMILES [H]O[H]

The same reaction in each source database:
- BiGG HMR_3425 (Enoyl Coenzyme A Hydratase): 11 Acetyl-CoA + 7 Flavin adenine dinucleotide reduced + 10 H+ + 10 Nicotinamide adenine dinucleotide - reduced = 10 Coenzyme A + 7 Flavin adenine dinucleotide oxidized + 10 H2O H2O + 10 Nicotinamide adenine dinucleotide + Cis,cis,cis-10,13,16-docosatrienoyl-CoA
